Relations of Homo sapiens REP15 in Comparative Toxicogenomics Database, through Pathway Commons

REP15 is affected by 17beta-estradiol [PMID 22574217]; Copper [PMID 24690739]; N(alpha)-methyl-L-tryptophan [PMID 31054353]; S-(1,2-dichlorovinyl)-L-cysteine [PMID 35811015]; bis(2-ethylhexyl) phthalate [PMID 31163220]; bisphenol A [PMID 31715268]; disulfiram [PMID 24690739]; lipopolysaccharide [PMID 35811015]; niclosamide [PMID 36318118]; silicon dioxide [PMID 34973136]; sunitinib [PMID 31533062]; valproic acid [PMID 29154799].